Organism: Homo sapiens
EC: 3.1.3.2
Domains: Metallophos_C (PF14008)

## Reactions
A phosphate monoester + Water = an alcohol + Phosphate (experimental data)

## Associated metabolites
Water; Phosphate

## Gene Ontology
Cellular component: extracellular region
Molecular function: metal ion binding; acid phosphatase activity

Protein: Iron/zinc purple acid phosphatase-like protein (gene PAPL, UniProt Q6ZNF0, HMDBP11874, locus 19q13.2)